MNXR155321: Transport of Cocaine

Reaction: cocaine [side 1] = cocaine [side 2]
Mass and charge balanced. Transport between compartments.
Compounds:
- cocaine (MNXM1104184; chebi:60056), C17H22NO4, charge 1, SMILES COC(=O)[C@H]1[C@@H](OC(=O)C2=CC=CC=C2)C[C@@H]2CC[C@H]1[NH+]2C

The same reaction in each source database:
- BiGG COKEte (Transport of Cocaine): Cocaine [cytosol] = Cocaine [extracellular]
- BiGG COKEtr (Transport of Cocaine, Endoplasmic Reticulum): Cocaine [endoplasmic reticulum] = Cocaine [cytosol]
- BiGG EX_coke_e (Exchange of Cocaine): Cocaine [model boundary] = Cocaine [extracellular]
- VMH COKEte: cocaine(1+) [extracellular] => cocaine(1+) [cytosol]
- VMH COKEtr: cocaine(1+) [cytosol] => cocaine(1+) [endoplasmic reticulum]
